UDP-N-acetyl-alpha-D-glucosamine biosynthesis in Pseudomonas entomophila (strain DSM 28517 / CCUG 61470 / CECT 7985 / L48)

Class: Nucleotide-sugar biosynthesis

Sub-pathway: N-acetyl-alpha-D-glucosamine 1-phosphate from alpha-D-glucosamine 6-phosphate (route II)
Step 2 of 2: Bifunctional protein GlmU, gene glmU (PSEEN5540), UniProt Q1I2I9, EC 2.7.7.23, 2.3.1.157
  alpha-D-glucosamine 1-phosphate + acetyl-CoA = N-acetyl-alpha-D-glucosamine 1-phosphate + CoA + H(+) [RHEA:13725]
  N-acetyl-alpha-D-glucosamine 1-phosphate + UTP + H(+) = UDP-N-acetyl-alpha-D-glucosamine + diphosphate [RHEA:13509]
  Cofactors: Mg(2+)
  Location: Cytoplasm
  Function: Catalyzes the last two sequential reactions in the de novo biosynthetic pathway for UDP-N-acetylglucosamine (UDP-GlcNAc). The C-terminal domain catalyzes the transfer of acetyl group from acetyl coenzyme A to glucosamine-1-phosphate (GlcN-1-P) to produce N-acetylglucosamine-1-phosphate (GlcNAc-1-P), which is converted into UDP-GlcNAc by the transfer of uridine 5-monophosphate (from uridine 5-triphosphate), a reaction catalyzed by the N-terminal domain.
  Evidence for the pathway: by sequence model

Sub-pathway: UDP-N-acetyl-alpha-D-glucosamine from N-acetyl-alpha-D-glucosamine 1-phosphate
Step 1 of 1: Bifunctional protein GlmU, gene glmU (PSEEN5540), UniProt Q1I2I9, EC 2.7.7.23, 2.3.1.157
  alpha-D-glucosamine 1-phosphate + acetyl-CoA = N-acetyl-alpha-D-glucosamine 1-phosphate + CoA + H(+) [RHEA:13725]
  N-acetyl-alpha-D-glucosamine 1-phosphate + UTP + H(+) = UDP-N-acetyl-alpha-D-glucosamine + diphosphate [RHEA:13509]
  Cofactors: Mg(2+)
  Location: Cytoplasm
  Evidence for the pathway: by sequence model
